Pathway figure: Spry2 and Spry2Y55F function in the context of EC MAPK signaling
Paper: Sprouty2 downregulates angiogenesis during mouse skin wound healing. Mateusz S. Wietecha, et al. Am J Physiol Heart Circ Physiol. 2011 Feb;300(2):H459-H467. PMC3044050, F6
Possible Homo sapiens genes, matched automatically to the figure's text: GRB2, SOS1, SPRY2, RAF1

Caption: Spry2 and Spry2Y55F function in the context of EC MAPK signaling. Upon growth factor (GF) binding to its respective receptor tyrosine kinase (RTK) and activation of the respective signaling pathway, Spry2 is induced to translocate to the inner plasma membrane where it gets activated (in many cases via phosphorylation on the Y55 by a Src-like kinase) and functions by interacting with various MAPK signaling pathway-associated proteins in a GF-specific manner. When RTK signaling is Ras dependent (left), Spry2 inhibition of this pathway is thought to occur at the level of GF receptor-bound protein-2 (Grb2) or Raf1. When RTK signaling is Ras independent (right), Spry2 inhibition of this pathway is thought to occur at the level of Raf1. In many cases, pY55 is required for Spry2 inhibition of the Raf/Mek/Erk pathway. The dominant-negative Y55F mutant of Spry2 inhibits endogenous Spry2 action, thereby promoting the Raf/Mek/Erk pathway. FGF-2, fibroblast GF-2; PDGF, platelet-derived GF; pY, phosphorylated tyrosine; Sos1, son of sevenless-1; PLC-γ, phospholipase C-γ; PIP2, phosphatidylinositol bisphosphate; DAG, diacylglycerol; IP3, inositol trisphosphate; PKC, protein kinase C. Information in this figure was compiled from Refs. , , , , , , , , .
